Causal activity model. Organism: Mus musculus.

1. activity of Fkrp [mutant phenotype: PMID 25976249]
   is causally upstream of or within step 2 (glycoprotein biosynthetic process) [mutant phenotype: PMID 25976249]
2. glycoprotein biosynthetic process
3. activity of Fkrp [mutant phenotype: PMID 25976249]
   is causally upstream of or within skeletal muscle tissue regeneration [mutant phenotype: PMID 25976249]
4. activity of Large1 [mutant phenotype: PMID 25976249]
   is causally upstream of or within step 5 (glycoprotein biosynthetic process) [mutant phenotype: PMID 25976249]
5. glycoprotein biosynthetic process
6. activity of Large1 [mutant phenotype: PMID 25976249]
   is causally upstream of or within skeletal muscle tissue regeneration [mutant phenotype: PMID 25976249]

Gene products: Fkrp, Large1

Model: Large1, Fkrp mouse PMID:25976249